# Relaxin-3 receptor 1 (gene RXFP3, UniProt Q9NSD7, HMDBP08167, locus 5p15.1-p14); also called G protein-coupled receptor SALPR, G-protein coupled receptor GPCR135, RLN3 receptor 1, Relaxin family peptide receptor 3, Somatostatin- and angiotensin-like peptide receptor

Organism: Homo sapiens
Location: Cell membrane; Multi-pass membrane protein
General function: Involved in G-protein coupled receptor protein signaling pathway
Specific function: Receptor for RNL3/relaxin-3. Binding of the ligand inhibit cAMP accumulation
Domains: 7tm_1 (PF00001)

## Associated metabolites
Cyclic AMP

## Gene Ontology
Component: integral to membrane; intrinsic to membrane; membrane part; cell part
Function: peptide receptor activity; peptide receptor activity, g-protein coupled; n-formyl peptide receptor activity; molecular transducer activity; receptor activity; signal transducer activity
Process: g-protein coupled receptor protein signaling pathway; cell surface receptor linked signaling pathway; signaling pathway; signaling

## References
PMID 15489334, PMID 10806363, PMID 14522968